Ortholog: integrin beta-1-binding protein 1
KEGG ortholog K20058
Symbol: ITGB1BP1

Functional classification
- KEGG Orthology (KO) > Brite Hierarchies > Protein families: genetic information processing > Membrane trafficking
- Membrane trafficking > Endocytosis > Clathrin-mediated endocytosis > LDLR adaptor proteins

Genes in model organisms
- Homo sapiens (human): ITGB1BP1
- Mus musculus (house mouse): Itgb1bp1
- Caenorhabditis elegans (nematode): icap-1
- Rattus norvegicus (rat): Itgb1bp1
- Danio rerio (zebrafish): itgb1bp1

Cross-references
- GO: 0005092

References
- Zhang J et al. Interaction between krit1 and icap1alpha infers perturbation of integrin beta1-mediated angiogenesis in the pathogenesis of cerebral cavernous malformation. Hum Mol Genet 10:2953-60 (2001) PMID:11741838
